Biosynthesis of aurachin RE in Rhodococcus erythropolis

Organism: Rhodococcus erythropolis (NCBI taxon 1833)
Biosynthetic class: terpene; PKS
Locus: AB694012.1
Annotation: completeness unknown, quality questionable.

Compounds
- aurachin RE: C25H33NO3, 395.2460 Da; SMILES CC(C)=CC(O)C\C(C)=C\CC\C(C)=C\CC1=C(C)N(O)C2=CC=CC=C2C1=O; bioactivity: antibacterial; database ids npatlas:NPA0904, pubchem:25188767

Genes, in cluster order
- rauR (BAN59734.1; 193 aa, - strand): TetR type transcriptional regulator. predicted role: regulatory
- rauA (BAN59735.1; 411 aa, + strand): cytochrome P450. predicted role: biosynthetic, additional; domains p450
- rauB (BAN59736.1; 353 aa, + strand): farnesyl transferase
- rauC (BAN59737.1; 82 aa, + strand): acyl carrier protein. predicted role: biosynthetic, additional; domain order PP-binding
- rauD (BAN59738.1; 387 aa, + strand): beta-ketoacyl-ACP synthase II. predicted role: biosynthetic; domain order PKS_KS(Iterative-KS)
- rauE (BAN59739.1; 176 aa, + strand): beta-ketoacyl-ACP synthase II
- rauF (BAN59740.1; 707 aa, + strand): anthranilate-CoA ligase. predicted role: biosynthetic, additional; domain order AMP-binding
- rauG (BAN59741.1; 494 aa, + strand): MFS transporter. predicted role: transport
- rauH (BAN59742.1; 197 aa, + strand): isopentenyl pyrophosphate isomerase
- rauI (BAN59743.1; 316 aa, + strand): farnesyl diphosphate synthase. predicted role: biosynthetic, additional
- rauJ (BAN59744.1; 425 aa, + strand): hypothetical protein

References: PMID 23677853